Caption: A. Cholangiocyte secretory functions. The most widely accepted model of ductal bile formation involves [] secretin activation of the cAMP-PKA signaling pathway, which then leads to [] activation of CFTR, causing extrusion of Cl−. This then stimulates the [] Cl−/HCO3− exchanger which secretes HCO3− and creates an osmotic gradient that leads to the [] passive movement of water across AQP1. More recently, an alternative hypothesis suggests that [] activation of CFTR leads to the release of ATP, which then phosphorylates IP3R on the endoplasmic reticulum. This causes the release of Cl− via the [] Ca2+-dependent Cl− channel, which creates a gradient leading to [] activation of the Cl−/HCO3− exchanger. Ca2+ is also transported via a [] Ca2+- and cAMP-independent Cl− channel. Finally, the apical membrane also contains [] K+ channels (SK2 and IK-1) and a [] Na+-HCO3− cotransporter (mice). On the basolateral domain, there are two types of K+ channels: [] SK2 and [] IK-1. There is also [] a Na+/K− ATPase, [] a Na+/H+ exchanger (NHE1), [] a Na+/K+/Cl− cotransporter, [] a Na+/HCO3+ cotransporter (rats), [] a Na+-dependent Cl−/HCO3− exchanger (humans), and water channels, [] AQP1 and [] AQP4. Within the cell, [] carbonic anhydrase allows for the production of HCO3−. Abbreviations: ATP, adenosine triphosphate; AQP, aquaporin; cAMP, cyclic adenosine monophosphate; CFTR, cystic fibrosis transmembrane conductance regulator; IK-1, intermediate-conductance K+ channel; PKA, protein kinase A; NHE, Na+/H+ exchanger; SK2, small conductance K+ channel.B. Cholangiocyte absorptive functions. Cholangiocytes have a number of transporters that allow the absorption of a variety of molecules []. Glucose is absorbed through SGLT1, Na+ is absorbed through [] NHE2 and [] NHE3, glutamate is absorbed through a glumate transporter, bile acids are absorbed through [] ASBT and [] iBAT and [] water is absorbed through AQP1. On the basolateral membrane, [] glucose is transported via GLUT1, bile is transported via [] Ostα-Ostβ and [] t-ASBT, water is transported via [] AQP1 and [] AQP4. Lastly, the basolateral membrane contains a [] Na+/H+ exchanger (NHE3). Abbreviations: ASBT, apical sodium-dependent bile acid transporter; AQP, aquaporin; BA, bile acids; GLUT, glucose transporter; GT, glutamate transporter; iBAT, ileal bile acid transporter; NHE, Na+/H+ exchanger; OST, organic solute transporter alpha; SGLT, Na+-Glucose cotransporter.
Paper: Pathobiology of biliary epithelia. Angela C. Cheung, et al. Biochim Biophys Acta. ;1864(4 Pt B):1220-1231. PMC5777905, Fig. 1
Pathway figure: Pathobiology of biliary epithelia
